Reaction: CMP + an N-acylneuraminate = a CMP-N-acyl-neuraminate + H2O
Not balanced or not checked.
Compounds:
- CMP (MNXM1103302; chebi:60377), C9H12N3O8P, charge -2, SMILES NC1=NC(=O)N([C@@H]2O[C@H](COP(=O)([O-])[O-])[C@@H](O)[C@H]2O)C=C1
- an N-acylneuraminate (MNXM731944; chebi:60073), C10H15NO9*, charge -1, SMILES [*]C(=O)N[C@H]1[C@H]([C@H](O)[C@H](O)CO)OC(O)(C(=O)[O-])C[C@@H]1O
- a CMP-N-acyl-neuraminate (MNXM733195; metacycM:CPD-189), C19H26N4O16P*, charge -2, SMILES [*]C(=O)N[C@H]1[C@H]([C@H](O)[C@H](O)CO)OC(OP(=O)([O-])OC[C@H]2O[C@@H](N3C=CC(N)=NC3=O)[C@H](O)[C@@H]2O)(C(=O)[O-])C[C@@H]1O
- H2O (WATER; mnx:WATER), H2O, charge 0, SMILES [H]O[H]

The same reaction in each source database:
- MetaCyc: a CMP-N-acyl-neuraminate + H2O => an N-acyl-neuraminate + H+ + CMP

Names: CMP-N-acylneuraminate phosphodiesterase
EC numbers: 3.1.4.40 (CMP-N-acylneuraminate phosphodiesterase)
Source identifiers: MetaCyc 3.1.4.40-RXN
MetaNetX MNXR147717
